Clioquinol
Canis lupus familiaris, Comparative Toxicogenomics Database, MeSH D007464

Effects on cell and tissue processes:
- Clioquinol affects locomotion, in Leg (PMID 225920)
